Target: PPP1R35
Organism: Homo sapiens
Identifier: Q8TAP8
Protein name: Protein phosphatase 1 regulatory subunit 35

Regulation collected from pathway and interaction resources:
- Signalling regulators without a cited paper, each acts on PPP1R35: CDK2 [HPRD, PhosphoSite, iPTMnet, phosphoELM]
- Phosphorylation at Ser45 by CDK2 [HPRD, PhosphoSite, phosphoELM]
- Phosphorylation at Ser47 by CDK2 [HPRD, PhosphoSite, phosphoELM]
- Phosphorylation at Ser52 by CDK2 [HPRD, PhosphoSite, phosphoELM]

Intercellular roles and location: intracellular